Pathway: L-methionine biosynthesis via salvage pathway
Organism: Nitrosopumilus maritimus (strain SCM1)

Class: Amino-acid biosynthesis

Sub-pathway: S-methyl-5-thio-alpha-D-ribose 1-phosphate from S-methyl-5'-thioadenosine (phosphorylase route)
Step 1 of 1: S-methyl-5'-thioadenosine phosphorylase, gene mtnP (Nmar_1401), UniProt A9A3N5, EC 2.4.2.28
  S-methyl-5'-thioadenosine + phosphate = 5-(methylsulfanyl)-alpha-D-ribose 1-phosphate + adenine [RHEA:11852]
  Evidence for the pathway: by sequence model
